Curated chemical-gene interactions, Comparative Toxicogenomics Database
Organism: Homo sapiens

The compound results in increased activity of protein:
- HSF1 (PMID 34170685)

Compound: 2-(4-acetoxyphenyl)-2-chloro-N-methylethylamine (MeSH C104564)
